MNXR192114: ITP:D-hexose 6-phosphotransferase

Reaction: ITP + D-sorbitol = D-sorbitol 6-phosphate + IDP + H(+)
Mass and charge balanced.
EC numbers: 2.7.1.1 (hexokinase)

The same reaction in each source database:
- KEGG R02867 (ITP:D-hexose 6-phosphotransferase): ITP + D-Sorbitol <=> IDP + Sorbitol 6-phosphate
